iIS312_Amastigote: *Glycerolipid Metabolism
Organism: Trypanosoma cruzi Dm28c
2 reactions and 2 genes.

- D-Glyceraldehyde + H+ + Nicotinamide adenine dinucleotide - reduced -> Glycerol + Nicotinamide adenine dinucleotide in the cytosol. Alcohol dehydrogenase (glycerol) (EC 1.1.1.72, 1.1.1.21), encoded by TCDM_02375. Rhea 30029, 30027; KEGG R01036; MetaNetX MNXR95709. Closed in the default model.
- ATP C10H12N5O13P3 + Dihydroxyacetone -> ADP C10H12N5O10P2 + Dihydroxyacetone phosphate + H+ in the cytosol. Dihydroxyacetone kinase (EC 2.7.1.29), encoded by TCDM_00153. Rhea 15776, 15774; KEGG R01011; MetaNetX MNXR97361.